# thyroxine 5-deiodinase
KEGG ortholog K07754
Symbol: DIO3
EC: 1.21.99.3

[Pathways]
- Thyroid hormone signaling pathway (map04919)

[Functional classification]
- Enzymes > 1. Oxidoreductases > 1.21  Catalysing the reaction X-H + Y-H = X-Y > 1.21.99  With unknown physiological acceptors > 1.21.99.3  thyroxine 5-deiodinase

[Genes in model organisms]
- Homo sapiens (human): DIO3
- Mus musculus (house mouse): Dio3
- Rattus norvegicus (rat): Dio3
- Danio rerio (zebrafish): dio3a, dio3b

[Cross-references]
- GO: 0033798

[References]
- Salvatore D et al. Type 3 lodothyronine deiodinase: cloning, in vitro expression, and functional analysis of the placental selenoenzyme. J Clin Invest 96:2421-30 (1995) PMID:7593630
- Kohrle J. The deiodinase family: selenoenzymes regulating thyroid hormone availability and action. Cell Mol Life Sci 57:1853-63 (2000) doi:10.1007/PL00000667
